MetR regulon
Bordetella petrii DSM 12804, RegPrecise 3

Biological process: Methionine biosynthesis
Effector: Homocysteine
Regulator family: LysR
Regulator locus tag: Bpet2058
Regulog: MetR - Alcaligenaceae
Regulator type: Transcription factor
Regulation mode: repressor (activator)
Size: 3 genes in 3 operons
Method: comparative genomics reconstruction; positions are relative to the first gene's start codon

Regulated operons:
Operon metE
  Sites: ATGAATAAATCTCAA at -106 (score 4.7); ATGACTATTACTCAT at 0 (score 5.2)
  metE (Bpet2059): 5-methyltetrahydropteroyltriglutamate--homocysteine methyltransferase (EC 2.1.1.14)
Operon metR
  Sites: ATGAGTAATAGTCAT at -173 (score 5.2); TTGAGATTTATTCAT at -67 (score 4.7)
  metR (Bpet2058): Homocysteine-responsive transcriptional regulator of methionine metabolism, LysR family
Operon glyA
  Site: TTGAATATTCCTCAA at -190 (score 5.1)
  glyA (Bpet0614): Serine hydroxymethyltransferase (EC 2.1.2.1)
